# Furosemide diolamine
KEGG drug D08001
Also called: Furosemide diethanolamine salt; Nuriban (TN)

[Properties]
Formula: C12H11ClN2O5S. C4H11NO2
Exact mass: 435.0867
Mol weight: 435.88

[Efficacy]
Diuretic, Na-K-Cl cotransporter inhibitor

[Targets]
SLC12A1 (NKCC2)
SLC12A2 (NKCC1)

[Metabolism]
Transporter: SLC22A6, SLC22A8, ABCC4

[Interactions]
Drug interaction

[Class]
Cardiovascular agent
DG01690  Sulfonamide diuretic
DG01747  Furosemide type diuretic
DG01748  Loop diuretic
DG01747  Furosemide type diuretic
Transporter substrate
DG02920  ABCC4 substrate
DG02859  SLC22A6 substrate
DG02860  SLC22A8 substrate

[Classification]
Anatomical Therapeutic Chemical (ATC) classification > C CARDIOVASCULAR SYSTEM > C03 DIURETICS > C03C HIGH-CEILING DIURETICS > C03CA Sulfonamides, plain > C03CA01 Furosemide
Drug groups > Cardiovascular agent > DG01690  Sulfonamide diuretic > DG01747  Furosemide type diuretic > DG00272  Furosemide
Drug groups > Cardiovascular agent > DG01748  Loop diuretic > DG01747  Furosemide type diuretic > DG00272  Furosemide
Drug groups > Transporter substrate > DG02920  ABCC4 substrate > DG00272  Furosemide
Drug groups > Transporter substrate > DG02859  SLC22A6 substrate > DG00272  Furosemide
Drug groups > Transporter substrate > DG02860  SLC22A8 substrate > DG00272  Furosemide
Target-based classification of drugs > Transporters > Solute carrier family > SLC12 > SLC12A1 (NKCC2)
Target-based classification of drugs > Transporters > Solute carrier family > SLC12 > SLC12A2 (NKCC1)
Drug metabolizing enzymes and transporters [br08309.html] > Drug transporters

[Comment]
loop diuretic
Sulufonamide derivative
ATC code: C03CA01
Chemical structure group: DG00272
Product (DG00272): D00331<JP/US>

[Cross-references]
PubChem: 96024694
LigandBox: D08001
